Curated chemical-gene interactions, Comparative Toxicogenomics Database
Organism: Oryctolagus cuniculus

The compound binds to protein:
- ACTA1 (PMID 14612571)

Compound: prodan (MeSH C038517)
